Relations of Homo sapiens BLNK in Comparative Toxicogenomics Database, through Pathway Commons
Gene-to-gene relations here were derived automatically, often by joining two papers through a shared chemical. They need not mean that one gene acts on the other.

BLNK has its expression controlled by EGF [PMID 24758408]; PIK3CA [PMID 20453058]; TGFB1 [PMID 30165855].
BLNK is affected by 17beta-estradiol [PMID 19619570, 20106945, 24758408, 25321415, 30165855, 31614463 and 1 more]; 2,3,7,8-tetrachlorodibenzodioxine [PMID 17035482, 19619570, 20106945, 32109520, 33387578, 34747641]; 2-palmitoylglycerol [PMID 37199045]; BKM120 [PMID 36139627]; Enterolactone [PMID 19167446]; Lactic Acid [PMID 30851411]; Resveratrol [PMID 19167446, 26667767]; S-(1,2-dichlorovinyl)-L-cysteine [PMID 35811015]; afimoxifene [PMID 21233418]; aflatoxin B1 [PMID 19770486, 20106945, 22100608, 25378103, 27153756]; all-trans-retinoic acid [PMID 16249480]; benzo[a]pyrene [PMID 20106945, 27901495]; bisphenol A [PMID 26364221, 36828454]; cisplatin [PMID 27392435]; coumestrol [PMID 19167446]; crocidolite asbestos [PMID 25351596]; cyclosporin A [PMID 20106945]; estrogen [PMID 21233418]; ethyl methanesulfonate [PMID 23649840]; formaldehyde [PMID 23649840]; lipopolysaccharide [PMID 26667767, 35811015]; methyl methanesulfonate [PMID 23649840]; paracetamol [PMID 21420995, 29067470, 33387578]; rotenone [PMID 36586010]; silicon dioxide [PMID 22300531].
BLNK is affected by sodium arsenite [PMID 29301061]; sotorasib [PMID 36139627]; theophylline [PMID 16083514]; trametinib [PMID 36139627]; valproic acid [PMID 29154799]; zearalenone [PMID 36828454].